Organism: Leuconostoc mesenteroides subsp. mesenteroides (strain ATCC 8293 / DSM 20343 / BCRC 11652 / CCM 1803 / JCM 6124 / NCDO 523 / NBRC 100496 / NCIMB 8023 / NCTC 12954 / NRRL B-1118 / 37Y)

Sub-pathway: riboflavin from 2-hydroxy-3-oxobutyl phosphate and 5-amino-6-(D-ribitylamino)uracil
Step 1 of 2: 6,7-dimethyl-8-ribityllumazine synthase, gene ribH (LEUM_0825), UniProt Q03XY9, EC 2.5.1.78
  (2S)-2-hydroxy-3-oxobutyl phosphate + 5-amino-6-(D-ribitylamino)uracil = 6,7-dimethyl-8-(1-D-ribityl)lumazine + phosphate + 2 H2O + H(+) [RHEA:26152]
  Evidence for the pathway: by sequence model

Pathway: riboflavin biosynthesis (cofactor biosynthesis) in Leuconostoc mesenteroides subsp. mesenteroides (strain ATCC 8293 / DSM 20343 / BCRC 11652 / CCM 1803 / JCM 6124 / NCDO 523 / NBRC 100496 / NCIMB 8023 / NCTC 12954 / NRRL B-1118 / 37Y).
